EC 2.5.1.16: spermidine synthase (BRENDA) (part 4 of 4)
Reaction: S-adenosyl 3-(methylthio)propylamine + putrescine = S-methyl-5'-thioadenosine + spermidine

Lee, M.J.; Yang, Y.T.; Lin, V.; Huang, H. Site-directed mutations of the gatekeeping loop region affect the activity of Escherichia coli spermidine synthase (2013), Mol. Biotechnol., 54, 572-580.
Organisms: Escherichia coli
Protein: speE (P09158) (strain MG1655, gene speE)
Reaction and mechanism: S-adenosyl 3-(methylsulfanyl)propylamine + putrescine = S-methyl-5'-thioadenosine + spermidine (Escherichia coli SPDS follows the ping-pong mechanism, in which an aminopropylated enzyme intermediate was formed by the interaction of SPDS with dcSAM, prior to reaction with putrescine)
Natural substrates and products: S-adenosylmethioninamine + putrescine -> S-methyl-5'-thioadenosine + spermidine
KM: 0.029 mM for S-adenosylmethioninamine (pH 7.5, 37°C, recombinant SPS mutant I163A); 0.032 mM for S-adenosylmethioninamine (pH 7.5, 37°C, recombinant wild-type enzyme); 0.033 mM for S-adenosylmethioninamine (pH 7.5, 37°C, recombinant SPS mutant C159S); 0.035 mM for S-adenosylmethioninamine (pH 7.5, 37°C, recombinant SPS mutant P162A); 0.038 mM for S-adenosylmethioninamine (pH 7.5, 37°C, recombinant SPS mutant C159A); 0.05 mM for S-adenosylmethioninamine (pH 7.5, 37°C, recombinant SPS mutant T160A); 0.059 mM for S-adenosylmethioninamine (pH 7.5, 37°C, recombinant SPS mutant P165A); 0.0778 mM for putrescine (pH 7.5, 37°C, recombinant wild-type enzyme)
kcat: 0.128 s-1 for S-adenosylmethioninamine (pH 7.5, 37°C, recombinant SPS mutant C159A); 0.135 s-1 for S-adenosylmethioninamine (pH 7.5, 37°C, recombinant SPS mutant T160A); 0.138 s-1 for S-adenosylmethioninamine (pH 7.5, 37°C, recombinant SPS mutant I163A); 0.14 s-1 for S-adenosylmethioninamine (pH 7.5, 37°C, recombinant wild-type enzyme); 0.145 s-1 for S-adenosylmethioninamine (pH 7.5, 37°C, recombinant SPS mutant C159S); 0.15 s-1 for S-adenosylmethioninamine (pH 7.5, 37°C, recombinant SPS mutant P165A); 0.156 s-1 for S-adenosylmethioninamine (pH 7.5, 37°C, recombinant SPS mutant P162A)
kcat/KM: 2.5 mM-1 s-1 for S-adenosylmethioninamine (pH 7.5, 37°C, recombinant SPS mutant P165A); 2.7 mM-1 s-1 for S-adenosylmethioninamine (pH 7.5, 37°C, recombinant SPS mutant T160A); 3.4 mM-1 s-1 for S-adenosylmethioninamine (pH 7.5, 37°C, recombinant SPS mutant C159A); 4.4 mM-1 s-1 for S-adenosylmethioninamine (pH 7.5, 37°C, recombinant wild-type enzyme and SPS mutant C159S); 4.5 mM-1 s-1 for S-adenosylmethioninamine (pH 7.5, 37°C, recombinant SPS mutant P162A); 4.8 mM-1 s-1 for S-adenosylmethioninamine (pH 7.5, 37°C, recombinant SPS mutant I163A)
Function: physiological function (spermidine synthase plays a crucial role in cell proliferation and differentiation)
Variants: C159A (site-directed mutagenesis, the mutant shows reduced activity compared to the wild-type enzyme); D158A (site-directed mutagenesis, inactive mutant); D161A (site-directed mutagenesis, inactive mutant); I163A (site-directed mutagenesis, replacement of Ile163 has no influence on EcSDPS activity); P162A (site-directed mutagenesis, replacement of Pro162 has no influence on EcSDPS activity); P165Q (site-directed mutagenesis, the mutant shows reduced activity compared to the wild-type enzyme); T160A (site-directed mutagenesis, the mutant shows reduced activity compared to the wild-type enzyme)
Subunits: homodimer (2 * 36500, 2 * 33823, recombinant His6-tagged enzyme, mass spectrometry, 2 * 33252, His6-tagged enzyme, sequence calculation)
Molecular weight: 33252 Da (2 * 36500, 2 * 33823, recombinant His6-tagged enzyme, mass spectrometry, 2 * 33252, His6-tagged enzyme, sequence calculation); 33823 Da (2 * 36500, 2 * 33823, recombinant His6-tagged enzyme, mass spectrometry, 2 * 33252, His6-tagged enzyme, sequence calculation); 36500 Da (2 * 36500, 2 * 33823, recombinant His6-tagged enzyme, mass spectrometry, 2 * 33252, His6-tagged enzyme, sequence calculation)
pH optimum: 7.5
Temperature optimum: 50 °C
Temperature range: 37-50 °C (sharp drop in activity above optimal temperature 50°C, profile overview)
Cloning: recombinant overexpression of His6-tagged wild-type and mutant enzymes in Escherichia coli strain SG13009
Purification: recombinant His6-tagged wild-type and mutant enzymes from Escherichia coli strain SG13009
Names used: SPDS

Sichhart, Y.; Draeger, B. Immunolocalisation of spermidine synthase in Solanum tuberosum (2013), Phytochemistry, 91, 117-121.
Organisms: Solanum tuberosum, Solanum tuberosum Desiree
Protein: SpdSy (Q93X16) [Solanum tuberosum, Solanum tuberosum Desiree]
Natural substrates and products: S-adenosylmethioninamine + putrescine -> S-methyl-5'-thioadenosine + spermidine [Solanum tuberosum, Solanum tuberosum Desiree]
Function: physiological function (spermidine synthase catalyses the formation of spermidine, which is an essential polyamine, spermidine is also a precursor to further polyamines, such as spermine and thermospermine, most of which contribute to tolerance against drought and salinity in plants. Thermospermine is indispensible for vascular tissue growth) [Solanum tuberosum]
Source tissue: immunohistochemic localization analysis, overview [Solanum tuberosum]; phloem [Solanum tuberosum]; stem [Solanum tuberosum]
Cloning: expression in Escherichiaa coli [Solanum tuberosum]
Purification: recombinant enzyme from Escherichia coli by affinity chromatography [Solanum tuberosum]
Names used: SPDS [Solanum tuberosum]

Neily, M.; Baldet, P.; Arfaoui, I.; Saito, T.; Qiu-li, L.; Asamizu, E.; Matsukura, C.; Moriguchi, T.; Ezura, H. Overexpression of apple spermidine synthase 1 (MdSPDS1) leads to significant salt tolerance in tomato plants (2011), Plant Biotechnol., 28, 33-42.
Organisms: Malus domestica
Protein: MdSPDS1 (Q8GTQ6)
Natural substrates and products: S-adenosylmethioninamine + putrescine -> S-methyl-5'-thioadenosine + spermidine
pH optimum: 7 (assay at)
Temperature optimum: 25 °C (assay at)
Cloning: gene MdSPDS1, expression in transgenic plants of Solanum lycopersicum cv. Microtom, that show significantly increased ascorbate peroxidase activity in MdSPDS1 transgenic plants compared to wild-type under saline conditions, phenotypes, overview
Names used: MdSPDS1; spermidine synthase 1

Nambeesan, S.; Datsenka, T.; Ferruzzi, M.G.; Malladi, A.; Mattoo, A.K.; Handa, A.K. Overexpression of yeast spermidine synthase impacts ripening, senescence and decay symptoms in tomato (2010), Plant J., 63, 836-847.
Organisms: Saccharomyces cerevisiae
Function: overexpression of yeast spermidine synthase impacts ripening, senescence and decay symptoms in tomato. Constitutive expression of ySpdSyn enhances intracellular levels of Spd in the leaf, and transiently during fruit development, whereas E8-ySpdSyn expression leads to Spd accumulation early and transiently during fruit ripening. The ySpdSyn transgenic fruits have a longer shelf life, reduced shriveling and delayed decay symptom development in comparison with the wild-type fruits, crop maturity is delayed in a CaMV35S-ySpdSyn genotype, with fruits accumulating higher levels of the antioxidant lycopene. Notably, whole-plant senescence in the transgenic plants is also delayed compared with wild-type plants, phenotypes, overview
Cloning: gene SpdSyn, overexpression in transgenic Solanum lycopersicum plants, in leaves and fruits, under constitutive CaMV35S and fruit-ripening specific E8 promoters, phenotypes, overview
Names used: SPDSYN
Organism: gene SpdSyn

Seckute, J.; McCloskey, D.E.; Thomas, H.J.; Secrist, J.A.; Pegg, A.E.; Ealick, S.E. Binding and inhibition of human spermidine synthase by decarboxylated S-adenosylhomocysteine (2011), Protein Sci., 20, 1836-1844.
Organisms: Homo sapiens, Plasmodium falciparum, Thermotoga maritima
Protein: SRM (P19623) [Homo sapiens]
Reaction and mechanism: S-adenosyl 3-(methylsulfanyl)propylamine + putrescine = S-methyl-5'-thioadenosine + spermidine (this mechanism depends on a conserved Asp (residue 173 in hSpdS) in the active site that interacts with the bound amine substrate to deprotonate the attacking nitrogen atom of the amine. This interaction is reinforced by additional interactions of this nitrogen atom with the hydroxyl group of a conserved Tyr (residue 79 in hSpdS) and a backbone carbonyl group (Ser174 in hSpdS). These interactions allow the attack on the methylene carbon atom of the aminopropyl group attached to the sulfonium center of dcAdoMet. Electron transfer to this sulfur atom completes the reaction forming S-methyl-5'-thioadenosine and the polyamine product. The positively charged sulfonium ion is a critical part of the reaction) [Homo sapiens]
Natural substrates and products: S-adenosylmethioninamine + putrescine -> S-methyl-5'-thioadenosine + spermidine [Plasmodium falciparum, Thermotoga maritima, Homo sapiens]
Inhibitors (-): decarboxylated S-adenosylhomocysteine (active site binding structure, overview) [Homo sapiens]; decarboxylated S-adenosylhomocysteine [Plasmodium falciparum, Thermotoga maritima]
pH optimum: 8 (assay at) [Plasmodium falciparum, Thermotoga maritima, Homo sapiens]
Temperature optimum: 25 °C (assay at) [Plasmodium falciparum, Thermotoga maritima, Homo sapiens]
Crystal structure: spermidine synthase in complex with inhibitor decarboxylated S-adenosylhomocysteine and substrate putrescine, hanging drop vapor diffusion method, mixing of 0.0015 ml of 14 mg/ml protein in 20 mM Tris-HCl, pH 8.0, solution with 0.0015 ml of reservoir solution containing 100 mM Tris-HCl, pH 8.4, 200 mM sodium sulfate, and 20% w/v PEG 3350, 5 mM putrescine and 5 mM decarboxylated S-adenosylhomocysteine, 22°C, X-ray diffraction structure determmination and analysis at 2.0 A resolution [Homo sapiens]
Cloning: expression of the His-tagged enzyme in Escherichia coli strain BL21(DE3) [Homo sapiens]
Names used: SPDS [Plasmodium falciparum, Thermotoga maritima, Homo sapiens]

Amano, Y.; Namatame, I.; Tateishi, Y.; Honboh, K.; Tanabe, E.; Niimi, T.; Sakashita, H. Structural insights into the novel inhibition mechanism of Trypanosoma cruzi spermidine synthase (2015), Acta Crystallogr. Sect. D, 71, 1879-1889.
Organisms: Trypanosoma cruzi
Protein: Q4DA73
Natural substrates and products: S-adenosyl 3-(methylthio)propylamine + putrescine -> S-methyl-5'-thioadenosine + spermidine
Inhibitors (-): 2-phenyl-1,2-thiazol-3(2H)-one; 2H-1,4-benzothiazin-3-amine; 5-[(4-methylbenzyl)oxy]quinazolin-2-amine; isoquinolin-1-amine; N-methyl-N-phenyl-2,3-dihydro-1,4-benzodioxine-2-carboxamide; quinolin-8-yl piperidine-1-carboxylate; S-adenosyl-1,8-diamino-3-thio-octane; trans-4-Methylcyclohexylamine
IC50: 0.000051 mM for 2-phenyl-1,2-thiazol-3(2H)-one (pH and temperature not specified in the publication); 0.0091 mM for 5-[(4-methylbenzyl)oxy]quinazolin-2-amine (pH and temperature not specified in the publication); 0.18 mM for 2H-1,4-benzothiazin-3-amine (pH and temperature not specified in the publication); 0.46 mM for isoquinolin-1-amine (pH and temperature not specified in the publication); 0.53 mM for N-methyl-N-phenyl-2,3-dihydro-1,4-benzodioxine-2-carboxamide (pH and temperature not specified in the publication); 0.83 mM for quinolin-8-yl piperidine-1-carboxylate (pH and temperature not specified in the publication)
Subunits: homodimer
Crystal structure: in complex with decarboxylated S-adenosylmethionine, trans-4-methylcyclohexylamine and inhibitors, sitting drop vapor diffusion method, using 100 mM bis-Tris pH 5.5-6.5, 200 mM ammonium sulfate, 10-15% (w/v) PEG 4000
Cloning: expressed in Escherichia coli BL21(DE3) cells
Purification: Ni-NTA column chromatography and Superdex 75 gel filtration
Names used: SPDSYN

Sprenger, J.; Svensson, B.; Halander, J.; Carey, J.; Persson, L.; Al-Karadaghi, S. Three-dimensional structures of Plasmodium falciparum spermidine synthase with bound inhibitors suggest new strategies for drug design (2015), Acta Crystallogr. Sect. D, 71, 484-493.
Organisms: Plasmodium falciparum
Protein: Q8II73
Natural substrates and products: S-adenosyl 3-(methylthio)propylamine + putrescine -> S-methyl-5'-thioadenosine + spermidine
Inhibitors (-): 4-methylaniline; benzimidazol-(2-yl)pentan-1-amine; S-adenosyl-1,8-diamino-3-thio-octane
Crystal structure: in complex with S-methyl-5'-thioadenosine and putrescine or inhibitors, hanging drop vapor diffusion method, using 0.1 M MES buffer pH 5.6, 0.1 M ammonium sulfate, 27% (w/v) PEG 3350
Cloning: expressed in Escherichia coli BL21 (lambdaDE3) Rosetta Oxford cells
Purification: Ni-affinity column chromatography
Names used: SPDS

Mishra, A.K.; Agnihotri, P.; Srivastava, V.K.; Pratap, J.V. Novel protein-protein interaction between spermidine synthase and S-adenosylmethionine decarboxylase from Leishmania donovani (2015), Biochem. Biophys. Res. Commun., 456, 637-642.
Organisms: Leishmania donovani
Protein: LINJ_04_0570 (A4HS53)
Natural substrates and products: S-adenosyl 3-(methylthio)propylamine + putrescine -> S-methyl-5'-thioadenosine + spermidine
Subunits: x * 33000, SDS-PAGE
Molecular weight: 33000 Da (x * 33000, SDS-PAGE)
Cloning: expressed in Escherichia coli BL21(DE3) cells
Purification: immobilized metal affinity column chromatography
Names used: SPDSYN

Imamura, T.; Fujita, K.; Tasaki, K.; Higuchi, A.; Takahashi, H. Characterization of spermidine synthase and spermine synthase - The polyamine-synthetic enzymes that induce early flowering in Gentiana triflora (2015), Biochem. Biophys. Res. Commun., 463, 781-786.
Organisms: Gentiana triflora
Protein: A0A0K2S254 (cultivar SpB)
Natural substrates and products: S-adenosyl 3-(methylthio)propylamine + putrescine -> S-methyl-5'-thioadenosine + spermidine
Subunits: x * 35000, SDS-PAGE; x * 34865, calculated from amino acid sequence
Molecular weight: 35000 Da (x * 35000, SDS-PAGE)
Cloning: expressed in Escherichia coli BL21(DE3) cells
Names used: Spd synthase; SPDS

Das, M.; Singh, S.; Dubey, V.K. Novel inhibitors of ornithine decarboxylase of Leishmania parasite (LdODC): the parasite resists LdODC inhibition by overexpression of spermidine synthase (2016), Chem. Biol. Drug Des., 87, 352-360.
Organisms: Leishmania donovani
Protein: LINJ_04_0570 (A4HS53)
Function: physiological function (the parasite resists ornithine decarboxylase inhibitors by overexpression of spermidine synthase mRNA)
Expression: up-regulated (the expression level of spermidine synthase level increases by 2fold after ornithine decarboxylaseinhibitor M-5 compound treatment and 1.5fold by ornithine decarboxylase inhibitor M-2 compound treatment)
Source tissue: promastigote

Guedez, G.; Pothipongsa, A.; Siren, S.; Liljeblad, A.; Jantaro, S.; Incharoensakdi, A.; Salminen, T.A. Crystal structure of dimeric Synechococcus spermidine synthase with bound polyamine substrate and product (2019), Biochem. J., 476, 1009-1020 .
Organisms: Synechococcus elongatus, Synechococcus elongatus PCC 7942
Protein: speE (Q31QK9) [Synechococcus elongatus, Synechococcus elongatus PCC 7942]
Natural substrates and products: S-adenosyl 3-(methylsulfanyl)propylamine + putrescine -> S-methyl-5'-thioadenosine + spermidine [Synechococcus elongatus, Synechococcus elongatus PCC 7942]
Subunits: dimer (2 * 31851, calculated from sequence) [Synechococcus elongatus]
Molecular weight: 31851 Da (calculated from sequence) [Synechococcus elongatus]; 67000 Da (gel filtration) [Synechococcus elongatus]
Crystal structure: sitting drop vapour diffusion method at 21°C [Synechococcus elongatus]
Cloning: expression in Escherichia coli [Synechococcus elongatus]
Names used: SPDS [Synechococcus elongatus]

Frohnhoefer, H.G.; Geiger-Rudolph, S.; Pattky, M.; Meixner, M.; Huhn, C.; Maischein, H.M.; Geisler, R.; Gehring, I.; Maderspacher, F.; Nuesslein-Volhard, C.; Irion, U. Spermidine, but not spermine, is essential for pigment pattern formation in zebrafish (2016), Biol. Open, 5, 736-744 .
Organisms: Danio rerio
Protein: srm (F1R3G8)
Natural substrates and products: S-adenosyl 3-(methylsulfanyl)propylamine + putrescine -> S-methyl-5'-thioadenosine + spermidine
Function: malfunction (maternal loss of spermidine synthase leads to lethality and defects in pancreas development); physiological function (in zebrafish spermidine, but not spermine, is essential for early development, organogenesis and colour pattern formation)
Variants: idefix(t26743), a mutation with a premature stop codon in the zebrafish gene encoding the enzyme spermidine synthase, leads to a severe reduction in spermidine levels

Pothipongsa, A.; Jantaro, S.; Incharoensakdi, A. Spermidine synthase is required for growth of Synechococcus sp. PCC 7942 under osmotic stress (2016), Curr. Microbiol., 73, 639-645 .
Organisms: Synechococcus elongatus, Synechococcus elongatus PCC 7942
Protein: speE (Q31QK9) [Synechococcus elongatus, Synechococcus elongatus PCC 7942]
Natural substrates and products: S-adenosyl 3-(methylsulfanyl)propylamine + putrescine -> S-methyl-5'-thioadenosine + spermidine [Synechococcus elongatus, Synechococcus elongatus PCC 7942]
Function: malfunction (the growth of the spds knockout DELTAspds is completely inhibited when cells are grown in the presence of 400 mM sorbitol) [Synechococcus elongatus]; physiological function (the enzyme is required for growth of Synechococcus elongatus PCC 7942 under osmotic stress) [Synechococcus elongatus]
Names used: SPDS [Synechococcus elongatus]; Synpcc7942_0628 [Synechococcus elongatus]

Sekula, B.; Dauter, Z. Spermidine synthase (SPDS) undergoes concerted structural rearrangements upon ligand binding - a case study of the two SPDS isoforms from Arabidopsis thaliana (2019), Front. Plant Sci., 10, 555 .
Organisms: Arabidopsis thaliana
Protein: SPDSYN2 (O48661), SPDSYN1 (Q9ZUB3)
Inhibitors (-): Cyclohexylamine (competitive inhibitor. The inhibitor occupies the polyamine binding site of the enzyme where it binds at the bottom of the active site with the amine group placed analogously to the substrate; competitive inhibitor. The inhibitor occupies the polyamine binding site of the enzyme where it is binds at the bottom of the active site with the amine group placed analogously to the substrate)
Function: metabolism (the enzyme catalyzes the production of the linear triamine, spermidine, from putrescine)
Subunits: dimer
Crystal structure: sitting drop method. Crystallographic date show in detail the structural rearrangements of the enzyme that are required to stabilize ligands within the active site
Cloning: expression in Escherichia coli
Names used: AtSPDS1; AtSPDS2; SPDS

Majumdar, R.; Lebar, M.; Mack, B.; Minocha, R.; Minocha, S.; Carter-Wientjes, C.; Sickler, C.; Rajasekaran, K.; Cary, J.W. The Aspergillus flavus spermidine synthase (spds) gene, is required for normal development, aflatoxin production, and pathogenesis during infection of maize kernels (2018), Front. Plant Sci., 9, 317 .
Organisms: Aspergillus flavus
Protein: B8N4T3 (ATCC 200026)
Natural substrates and products: S-adenosyl 3-(methylsulfanyl)propylamine + putrescine -> S-methyl-5'-thioadenosine + spermidine
Function: physiological function (the Aspergillus flavus spermidine synthase gene, is required for normal development, aflatoxin production, and pathogenesis during infection of maize kernels)
Source tissue: mycelium
Names used: SPDS

Yamasaki, K.; Tani, O.; Tateishi, Y.; Tanabe, E.; Namatame, I.; Niimi, T.; Furukawa, K.; Sakashita, H. An NMR biochemical assay for fragment-based drug discovery evaluation of an inhibitor activity on spermidine synthase of Trypanosoma cruzi (2016), J. Med. Chem., 59, 2261-2266 .
Organisms: Trypanosoma cruzi, Trypanosoma cruzi CL Brener
Protein: Q4DA73 [Trypanosoma cruzi, Trypanosoma cruzi CL Brener]
Natural substrates and products: S-adenosyl 3-(methylsulfanyl)propylamine + putrescine -> S-methyl-5'-thioadenosine + spermidine [Trypanosoma cruzi, Trypanosoma cruzi CL Brener]
Inhibitors (-): trans-4-Methylcyclohexylamine (evaluation of an inhibitor activity on spermidine synthase by an NMR biochemical assay for fragment-based drug discovery) [Trypanosoma cruzi]

Zhang, H.; Lam, K.H.; Lam, W.W.L.; Wong, S.Y.Y.; Chan, V.S.F.; Au, S.W.N. A putative spermidine synthase interacts with flagellar switch protein FliM and regulates motility in Helicobacter pylori (2017), Mol. Microbiol., 106, 690-703 .
Organisms: Helicobacter pylori
Protein: speE (O25503)
Natural substrates and products: S-adenosyl 3-(methylsulfanyl)propylamine + putrescine -> S-methyl-5'-thioadenosine + spermidine
Function: malfunction (deletion of SpeE does not affect flagellar formation, but induces clockwise rotation bias); physiological function (the enzyme is required for normal motor function. It interacts with flagellar switch protein FliM and regulates motility in Helicobacter pylori)
Subunits: dimer
Crystal structure: sitting drop vapor diffusion at 16°C. Crystal structure of the FliMSpeE complex is determined at 2.7 A resolution
Names used: SpeE

Pothipongsa, A.; Jantaro, S.; Salminen, T.A.; Incharoensakdi, A. Molecular characterization and homology modeling of spermidine synthase from Synechococcus sp. PCC 7942 (2017), World J. Microbiol. Biotechnol., 33, 72 .
Organisms: Synechococcus elongatus, Synechococcus elongatus PCC 7942
Protein: speE (Q31QK9) [Synechococcus elongatus, Synechococcus elongatus PCC 7942]
Natural substrates and products: S-adenosyl 3-(methylsulfanyl)propylamine + putrescine -> S-methyl-5'-thioadenosine + spermidine [Synechococcus elongatus, Synechococcus elongatus PCC 7942]
Substrates and products: S-adenosyl 3-(methylsulfanyl)propylamine + putrescine -> S-methyl-5'-thioadenosine + spermidine (the enzyme is highly specific for putrescine as an amine acceptor. When using cadaverine or 1,6-hexanediamine, a diamine with longer chain length, there is no detectable product formation) [Synechococcus elongatus, Synechococcus elongatus PCC 7942]
KM: 0.02 mM for S-adenosyl 3-(methylsulfanyl)propylamine (pH 7.5, 37°C) [Synechococcus elongatus]; 0.111 mM for putrescine (pH 7.5, 37°C) [Synechococcus elongatus]
Molecular weight: 33000 Da [Synechococcus elongatus]
pH optimum: 7.5 [Synechococcus elongatus]
pH range: 7-9 (pH 7.0: about 65% of maximal activity, pH 9.0: about 75% of maximal activity) [Synechococcus elongatus]
Temperature optimum: 37 °C [Synechococcus elongatus]
Temperature range: 30-60 °C (30°C: about 35% of maximal activity, 60°C: about 30% of maximal activity) [Synechococcus elongatus]
Cloning: expression in Escherichia coli [Synechococcus elongatus]
Names used: SPDS [Synechococcus elongatus]; Synpcc7942_0628 [Synechococcus elongatus]